Reaction: trans-2',3,4,4',6'-pentahydroxychalcone = 2',3,4,4',6'-pentahydroxychalcone 4'-O-beta-D-glucoside
Not balanced or not checked.
Compounds:
- trans-2',3,4,4',6'-pentahydroxychalcone (MNXM1371364; chebi:48967), C15H12O6, charge 0, SMILES O=C(/C=C/C1=CC=C(O)C(O)=C1)C1=C(O)C=C(O)C=C1O
- 2',3,4,4',6'-pentahydroxychalcone 4'-O-beta-D-glucoside (MNXM4767; chebi:77622), C21H21O11, charge -1, SMILES O=C(/C=C/C1=CC=C(O)C(O)=C1)C1=C(O)C=C(O[C@@H]2O[C@H](CO)[C@@H](O)[C@H](O)[C@H]2O)C=C1[O-]

The same reaction in each source database:
- ModelSEED: Eriodictyol chalcone = PHC 4'-O-glucoside

Names: R08007

Source identifiers: ModelSEED rxn07797
MetaNetX MNXR142284
